LTN1
Organism: Homo sapiens
Identifier: O94822
Protein name: E3 ubiquitin-protein ligase listerin

Regulation collected from pathway and interaction resources:
1. BIRC6+RPS27A complex activates LTN1 [SIGNOR; PMID 34199813]
2. BIRC6+UBA52 complex activates LTN1 [SIGNOR; PMID 34199813]
3. BIRC6+UBB complex activates LTN1 [SIGNOR; PMID 34199813]
4. BIRC6+UBC complex activates LTN1 [SIGNOR; PMID 34199813]
5. RPS27A+UBE2A complex activates LTN1 [SIGNOR; PMID 34199813]
6. RPS27A+UBE2B complex activates LTN1 [SIGNOR; PMID 34199813]
7. RPS27A+UBE2C complex activates LTN1 [SIGNOR; PMID 34199813]
8. RPS27A+UBE2D1 complex activates LTN1 [SIGNOR; PMID 34199813]
9. RPS27A+UBE2D2 complex activates LTN1 [SIGNOR; PMID 34199813]
10. RPS27A+UBE2D3 complex activates LTN1 [SIGNOR; PMID 34199813]
11. RPS27A+UBE2D4 complex activates LTN1 [SIGNOR; PMID 34199813]
12. RPS27A+UBE2E1 complex activates LTN1 [SIGNOR; PMID 34199813]
13. RPS27A+UBE2E2 complex activates LTN1 [SIGNOR; PMID 34199813]
14. RPS27A+UBE2E3 complex activates LTN1 [SIGNOR; PMID 34199813]
15. RPS27A+UBE2G1 complex activates LTN1 [SIGNOR; PMID 34199813]
16. RPS27A+UBE2G2 complex activates LTN1 [SIGNOR; PMID 34199813]
17. RPS27A+UBE2H complex activates LTN1 [SIGNOR; PMID 34199813]
18. RPS27A+UBE2I complex activates LTN1 [SIGNOR; PMID 34199813]
19. RPS27A+UBE2J1 complex activates LTN1 [SIGNOR; PMID 34199813]
20. RPS27A+UBE2J2 complex activates LTN1 [SIGNOR; PMID 34199813]
21. RPS27A+UBE2K complex activates LTN1 [SIGNOR; PMID 34199813]
22. RPS27A+UBE2L3 complex activates LTN1 [SIGNOR; PMID 34199813]
23. RPS27A+UBE2L5 complex activates LTN1 [SIGNOR; PMID 34199813]
24. RPS27A+UBE2L6 complex activates LTN1 [SIGNOR; PMID 34199813]
25. RPS27A+UBE2M complex activates LTN1 [SIGNOR; PMID 34199813]
26. RPS27A+UBE2N complex activates LTN1 [SIGNOR; PMID 34199813]
27. RPS27A+UBE2NL complex activates LTN1 [SIGNOR; PMID 34199813]
28. RPS27A+UBE2Q1 complex activates LTN1 [SIGNOR; PMID 34199813]
29. RPS27A+UBE2Q2 complex activates LTN1 [SIGNOR; PMID 34199813]
30. RPS27A+UBE2R2 complex activates LTN1 [SIGNOR; PMID 34199813]
31. RPS27A+UBE2S complex activates LTN1 [SIGNOR; PMID 34199813]
32. RPS27A+UBE2T complex activates LTN1 [SIGNOR; PMID 34199813]
33. RPS27A+UBE2U complex activates LTN1 [SIGNOR; PMID 34199813]
34. RPS27A+UBE2V1 complex activates LTN1 [SIGNOR; PMID 34199813]
35. RPS27A+UBE2V2 complex activates LTN1 [SIGNOR; PMID 34199813]
36. RPS27A+UBE2W complex activates LTN1 [SIGNOR; PMID 34199813]
37. RPS27A+UBE2Z complex activates LTN1 [SIGNOR; PMID 34199813]
38. UBA52+UBE2A complex activates LTN1 [SIGNOR; PMID 34199813]
39. UBA52+UBE2B complex activates LTN1 [SIGNOR; PMID 34199813]
40. UBA52+UBE2C complex activates LTN1 [SIGNOR; PMID 34199813]
41. UBA52+UBE2D1 complex activates LTN1 [SIGNOR; PMID 34199813]
42. UBA52+UBE2D2 complex activates LTN1 [SIGNOR; PMID 34199813]
43. UBA52+UBE2D3 complex activates LTN1 [SIGNOR; PMID 34199813]
44. UBA52+UBE2D4 complex activates LTN1 [SIGNOR; PMID 34199813]
45. UBA52+UBE2E1 complex activates LTN1 [SIGNOR; PMID 34199813]
46. UBA52+UBE2E2 complex activates LTN1 [SIGNOR; PMID 34199813]
47. UBA52+UBE2E3 complex activates LTN1 [SIGNOR; PMID 34199813]
48. UBA52+UBE2G1 complex activates LTN1 [SIGNOR; PMID 34199813]
49. UBA52+UBE2G2 complex activates LTN1 [SIGNOR; PMID 34199813]
50. UBA52+UBE2H complex activates LTN1 [SIGNOR; PMID 34199813]
51. UBA52+UBE2I complex activates LTN1 [SIGNOR; PMID 34199813]
52. UBA52+UBE2J1 complex activates LTN1 [SIGNOR; PMID 34199813]
53. UBA52+UBE2J2 complex activates LTN1 [SIGNOR; PMID 34199813]
54. UBA52+UBE2K complex activates LTN1 [SIGNOR; PMID 34199813]
55. UBA52+UBE2L3 complex activates LTN1 [SIGNOR; PMID 34199813]
56. UBA52+UBE2L5 complex activates LTN1 [SIGNOR; PMID 34199813]
57. UBA52+UBE2L6 complex activates LTN1 [SIGNOR; PMID 34199813]
58. UBA52+UBE2M complex activates LTN1 [SIGNOR; PMID 34199813]
59. UBA52+UBE2N complex activates LTN1 [SIGNOR; PMID 34199813]
60. UBA52+UBE2NL complex activates LTN1 [SIGNOR; PMID 34199813]
61. UBA52+UBE2Q1 complex activates LTN1 [SIGNOR; PMID 34199813]
62. UBA52+UBE2Q2 complex activates LTN1 [SIGNOR; PMID 34199813]
63. UBA52+UBE2R2 complex activates LTN1 [SIGNOR; PMID 34199813]
64. UBA52+UBE2S complex activates LTN1 [SIGNOR; PMID 34199813]
65. UBA52+UBE2T complex activates LTN1 [SIGNOR; PMID 34199813]
66. UBA52+UBE2U complex activates LTN1 [SIGNOR; PMID 34199813]
67. UBA52+UBE2V1 complex activates LTN1 [SIGNOR; PMID 34199813]
68. UBA52+UBE2V2 complex activates LTN1 [SIGNOR; PMID 34199813]
69. UBA52+UBE2W complex activates LTN1 [SIGNOR; PMID 34199813]
70. UBA52+UBE2Z complex activates LTN1 [SIGNOR; PMID 34199813]
71. UBB+UBE2A complex activates LTN1 [SIGNOR; PMID 34199813]
72. UBB+UBE2B complex activates LTN1 [SIGNOR; PMID 34199813]
73. UBB+UBE2C complex activates LTN1 [SIGNOR; PMID 34199813]
74. UBB+UBE2D1 complex activates LTN1 [SIGNOR; PMID 34199813]
75. UBB+UBE2D2 complex activates LTN1 [SIGNOR; PMID 34199813]
76. UBB+UBE2D3 complex activates LTN1 [SIGNOR; PMID 34199813]
77. UBB+UBE2D4 complex activates LTN1 [SIGNOR; PMID 34199813]
78. UBB+UBE2E1 complex activates LTN1 [SIGNOR; PMID 34199813]
79. UBB+UBE2E2 complex activates LTN1 [SIGNOR; PMID 34199813]
80. UBB+UBE2E3 complex activates LTN1 [SIGNOR; PMID 34199813]
81. UBB+UBE2G1 complex activates LTN1 [SIGNOR; PMID 34199813]
82. UBB+UBE2G2 complex activates LTN1 [SIGNOR; PMID 34199813]
83. UBB+UBE2H complex activates LTN1 [SIGNOR; PMID 34199813]
84. UBB+UBE2I complex activates LTN1 [SIGNOR; PMID 34199813]
85. UBB+UBE2J1 complex activates LTN1 [SIGNOR; PMID 34199813]
86. UBB+UBE2J2 complex activates LTN1 [SIGNOR; PMID 34199813]
87. UBB+UBE2K complex activates LTN1 [SIGNOR; PMID 34199813]
88. UBB+UBE2L3 complex activates LTN1 [SIGNOR; PMID 34199813]
89. UBB+UBE2L5 complex activates LTN1 [SIGNOR; PMID 34199813]
90. UBB+UBE2L6 complex activates LTN1 [SIGNOR; PMID 34199813]
91. UBB+UBE2M complex activates LTN1 [SIGNOR; PMID 34199813]
92. UBB+UBE2N complex activates LTN1 [SIGNOR; PMID 34199813]
93. UBB+UBE2NL complex activates LTN1 [SIGNOR; PMID 34199813]
94. UBB+UBE2Q1 complex activates LTN1 [SIGNOR; PMID 34199813]
95. UBB+UBE2Q2 complex activates LTN1 [SIGNOR; PMID 34199813]
96. UBB+UBE2R2 complex activates LTN1 [SIGNOR; PMID 34199813]
97. UBB+UBE2S complex activates LTN1 [SIGNOR; PMID 34199813]
98. UBB+UBE2T complex activates LTN1 [SIGNOR; PMID 34199813]
99. UBB+UBE2U complex activates LTN1 [SIGNOR; PMID 34199813]
100. UBB+UBE2V1 complex activates LTN1 [SIGNOR; PMID 34199813]
101. UBB+UBE2V2 complex activates LTN1 [SIGNOR; PMID 34199813]
102. UBB+UBE2W complex activates LTN1 [SIGNOR; PMID 34199813]
103. UBB+UBE2Z complex activates LTN1 [SIGNOR; PMID 34199813]
104. UBC+UBE2A complex activates LTN1 [SIGNOR; PMID 34199813]
105. UBC+UBE2B complex activates LTN1 [SIGNOR; PMID 34199813]
106. UBC+UBE2C complex activates LTN1 [SIGNOR; PMID 34199813]
107. UBC+UBE2D1 complex activates LTN1 [SIGNOR; PMID 34199813]
108. UBC+UBE2D2 complex activates LTN1 [SIGNOR; PMID 34199813]
109. UBC+UBE2D3 complex activates LTN1 [SIGNOR; PMID 34199813]
110. UBC+UBE2D4 complex activates LTN1 [SIGNOR; PMID 34199813]
111. UBC+UBE2E1 complex activates LTN1 [SIGNOR; PMID 34199813]
112. UBC+UBE2E2 complex activates LTN1 [SIGNOR; PMID 34199813]
113. UBC+UBE2E3 complex activates LTN1 [SIGNOR; PMID 34199813]
114. UBC+UBE2G1 complex activates LTN1 [SIGNOR; PMID 34199813]
115. UBC+UBE2G2 complex activates LTN1 [SIGNOR; PMID 34199813]
116. UBC+UBE2H complex activates LTN1 [SIGNOR; PMID 34199813]
117. UBC+UBE2I complex activates LTN1 [SIGNOR; PMID 34199813]
118. UBC+UBE2J1 complex activates LTN1 [SIGNOR; PMID 34199813]
119. UBC+UBE2J2 complex activates LTN1 [SIGNOR; PMID 34199813]
120. UBC+UBE2K complex activates LTN1 [SIGNOR; PMID 34199813]
121. UBC+UBE2L3 complex activates LTN1 [SIGNOR; PMID 34199813]
122. UBC+UBE2L5 complex activates LTN1 [SIGNOR; PMID 34199813]
123. UBC+UBE2L6 complex activates LTN1 [SIGNOR; PMID 34199813]
124. UBC+UBE2M complex activates LTN1 [SIGNOR; PMID 34199813]
125. UBC+UBE2N complex activates LTN1 [SIGNOR; PMID 34199813]
126. UBC+UBE2NL complex activates LTN1 [SIGNOR; PMID 34199813]
127. UBC+UBE2Q1 complex activates LTN1 [SIGNOR; PMID 34199813]
128. UBC+UBE2Q2 complex activates LTN1 [SIGNOR; PMID 34199813]
129. UBC+UBE2R2 complex activates LTN1 [SIGNOR; PMID 34199813]
130. UBC+UBE2S complex activates LTN1 [SIGNOR; PMID 34199813]
131. UBC+UBE2T complex activates LTN1 [SIGNOR; PMID 34199813]
132. UBC+UBE2U complex activates LTN1 [SIGNOR; PMID 34199813]
133. UBC+UBE2V1 complex activates LTN1 [SIGNOR; PMID 34199813]
134. UBC+UBE2V2 complex activates LTN1 [SIGNOR; PMID 34199813]
135. UBC+UBE2W complex activates LTN1 [SIGNOR; PMID 34199813]
136. UBC+UBE2Z complex activates LTN1 [SIGNOR; PMID 34199813]
137. E2F4 (Transcription factor E2F4) regulates transcription of LTN1 [ENCODE-proximal, HTRIdb, JASPAR, PAZAR, DoRothEA confidence C; PMID 17531812]
138. Binding partners, no direction known: UBE2D2 [HINT, Lit-BM-17, SPIKE; PMID 19196968, 29643511, 19690564]

Intercellular roles and location: intracellular, transmembrane